Eci1 (MGI:MGI:94871)
GO-CAM causal activity model. Organism: Mus musculus.

Annotated activities:
- Eci1 has delta(3)-delta(2)-enoyl-CoA isomerase activity [direct assay: PMID 11916962]
- Eci1 acts causally upstream of or within fatty acid beta-oxidation [mutant phenotype: PMID 11916962]
Other statements:
- Eci1 (located in mitochondrial inner membrane) [high throughput direct assay: PMID 12865426]
- Eci1 (located in mitochondrion (part of brain)) [high throughput direct assay: PMID 14651853]
- Eci1 (located in mitochondrion (part of heart)) [high throughput direct assay: PMID 14651853]
- Eci1 (located in mitochondrion (part of liver)) [high throughput direct assay: PMID 14651853]
- Eci1 (located in mitochondrion (part of metanephros)) [high throughput direct assay: PMID 14651853]
- Eci1 (located in mitochondrion) [author statement supported by traceable reference: PMID 11916962]